Organism: Homo sapiens

Regulation collected from pathway and interaction resources:
1. GLI1 (Transcription activator GLI1) induces transcription of [this gene product] [TFactS; PMID 19095649]

Intercellular roles and location: ecm, ligand, secreted

Target: LGI2
Identifier: Q8N0V4
Protein name: Leucine-rich repeat LGI family member 2